Resveratrol
Bos taurus, Comparative Toxicogenomics Database, MeSH D000077185

Resveratrol results in increased expression of mRNA:
- ANKRD1, ANXA1, ATG12, BMPR1B, DDIT4, GFPT2, IGF2, IGFBP3, SAT1, STAR, TNFAIP6, TWIST1 (PMID 25866375)
- CAT, CYP11A1, GPX4, MAPK1, MOS, PTX3, SIRT1, SOD1 (PMID 24314921)

Resveratrol results in decreased expression of mRNA:
- CCNB2, CDK1, CYP11A1, CYP1A1 (PMID 24314921)
- FASN, INSIG1, SREBF1 (PMID 25866375)

Resveratrol results in increased phosphorylation of protein:
- MAPK1, MAPK3 (PMID 11178103)
- AKT1 (PMID 20978231)
- ESR1 (PMID 15615701)

Resveratrol results in increased activity of protein:
- MAP2K1, NOS3 (PMID 15615701)
- MAPK1, MAPK3 (PMID 18296501)

Resveratrol results in increased expression of protein:
- NOS3 (PMID 11178103)
- SIRT1 (PMID 23712640)

Resveratrol results in decreased activity of protein:
- POLA1, POLD1 (PMID 11316812)

Interactions in context:
- Resveratrol inhibits the reaction [IL1B protein results in increased expression of ADAMTS4 mRNA] (PMID 19011540)
- Resveratrol inhibits the reaction [perhydroxyl radical results in decreased activity of ALPI protein] (PMID 17705259)
- Resveratrol inhibits the reaction [Reactive Oxygen Species results in decreased activity of ALPI protein] (PMID 17705259)
- Resveratrol binds to and results in decreased activity of [ATP5F1B protein binds to ATP5F1A protein binds to ATP5F1C protein] (PMID 17698806)
- Fulvestrant inhibits the reaction [Resveratrol promotes the reaction [CAV1 protein modified form binds to CAV1 protein]] (PMID 18296501)
- Fulvestrant inhibits the reaction [Resveratrol promotes the reaction [ESR1 protein binds to CAV1 protein]] (PMID 18296501)
- Fulvestrant inhibits the reaction [Resveratrol promotes the reaction [ESR1 protein modified form binds to CAV1 protein]] (PMID 18296501)
- methyl-beta-cyclodextrin inhibits the reaction [Resveratrol promotes the reaction [CAV1 protein modified form binds to CAV1 protein]] (PMID 18296501)
- methyl-beta-cyclodextrin inhibits the reaction [Resveratrol promotes the reaction [ESR1 protein binds to CAV1 protein]] (PMID 18296501)
- methyl-beta-cyclodextrin inhibits the reaction [Resveratrol promotes the reaction [SRC protein modified form binds to CAV1 protein]] (PMID 18296501)
- Resveratrol inhibits the reaction [ESR2 protein binds to CAV1 protein] (PMID 18296501)
- Resveratrol promotes the reaction [CAV1 protein modified form binds to CAV1 protein] (PMID 18296501)
- Resveratrol promotes the reaction [ESR1 protein binds to CAV1 protein] (PMID 18296501)
- Resveratrol promotes the reaction [ESR1 protein modified form binds to CAV1 protein] (PMID 18296501)
- Resveratrol promotes the reaction [SRC protein binds to CAV1 protein] (PMID 18296501)
- Resveratrol promotes the reaction [SRC protein modified form binds to CAV1 protein] (PMID 18296501)
- Resveratrol inhibits the reaction [IL1B protein results in increased activity of CREB1 protein] (PMID 19011540)
- Resveratrol inhibits the reaction [IL1B protein results in increased activity of E2F1 protein] (PMID 19011540)
- ESR1 protein promotes the reaction [Resveratrol results in increased activity of MAPK1 protein] (PMID 18296501)
- Fulvestrant inhibits the reaction [Resveratrol promotes the reaction [ESR1 protein modified form binds to ESR1 protein]] (PMID 18296501)
- methyl-beta-cyclodextrin inhibits the reaction [Resveratrol promotes the reaction [ESR1 protein modified form binds to ESR1 protein]] (PMID 18296501)
- Resveratrol promotes the reaction [ESR1 protein modified form binds to ESR1 protein] (PMID 18296501)
- Resveratrol inhibits the reaction [IL1B protein results in increased activity of ETS1 protein] (PMID 19011540)
- Resveratrol inhibits the reaction [IL1B protein results in increased activity of ETV4 protein] (PMID 19011540)
- Resveratrol binds to and affects the folding of HBA1 protein (PMID 17597382)
- Resveratrol inhibits the reaction [IL6 protein results in increased expression of ICAM1 mRNA] (PMID 16150460)
- Resveratrol inhibits the reaction [IL6 protein results in increased expression of ICAM1 protein] (PMID 16150460)
- Resveratrol inhibits the reaction [RAC1 protein results in increased expression of ICAM1 mRNA] (PMID 16150460)
- Resveratrol inhibits the reaction [TNF protein results in increased expression of ICAM1 mRNA] (PMID 16150460)
- Resveratrol inhibits the reaction [TNF protein results in increased expression of ICAM1 protein] (PMID 16150460)
- Resveratrol inhibits the reaction [IL1B protein results in decreased abundance of Proteoglycans] (PMID 19011540)
- Resveratrol inhibits the reaction [IL1B protein results in increased activity of STAT3 protein] (PMID 19011540)
- Resveratrol inhibits the reaction [IL1B protein results in increased activity of STAT4 protein] (PMID 19011540)
- Resveratrol inhibits the reaction [IL1B protein results in increased activity of TP53 protein] (PMID 19011540)
- Resveratrol inhibits the reaction [IL1B protein results in increased expression of MMP13 mRNA] (PMID 19011540)
- Resveratrol inhibits the reaction [IL6 protein results in increased phosphorylation of STAT3 protein] (PMID 16150460)
- 2-(2-amino-3-methoxyphenyl)-4H-1-benzopyran-4-one inhibits the reaction [Resveratrol results in increased phosphorylation of and results in increased activity of MAPK1 protein] (PMID 15615701)
- Fulvestrant inhibits the reaction [Resveratrol results in increased phosphorylation of and results in increased activity of MAPK1 protein] (PMID 15615701)
- N-((2-(hydroxyaminocarbonyl)methyl)-4-methylpentanoyl)-3-(2'-naphthyl)alanylalanine, 2-aminoethylamide inhibits the reaction [Resveratrol results in increased phosphorylation of and results in increased activity of MAPK1 protein] (PMID 15615701)
- Resveratrol results in increased phosphorylation of and results in increased activity of MAPK1 protein (PMID 15615701)
- RTKI cpd inhibits the reaction [Resveratrol results in increased phosphorylation of and results in increased activity of MAPK1 protein] (PMID 15615701)
- 2-(2-amino-3-methoxyphenyl)-4H-1-benzopyran-4-one inhibits the reaction [Resveratrol results in increased phosphorylation of and results in increased activity of MAPK3 protein] (PMID 15615701)
- Fulvestrant inhibits the reaction [Resveratrol results in increased phosphorylation of and results in increased activity of MAPK3 protein] (PMID 15615701)
- N-((2-(hydroxyaminocarbonyl)methyl)-4-methylpentanoyl)-3-(2'-naphthyl)alanylalanine, 2-aminoethylamide inhibits the reaction [Resveratrol results in increased phosphorylation of and results in increased activity of MAPK3 protein] (PMID 15615701)
- Resveratrol results in increased phosphorylation of and results in increased activity of MAPK3 protein (PMID 15615701)
- RTKI cpd inhibits the reaction [Resveratrol results in increased phosphorylation of and results in increased activity of MAPK3 protein] (PMID 15615701)
- Resveratrol inhibits the reaction [Glucose results in increased expression of NCF1 protein] (PMID 22284404)
- 2-(2-amino-3-methoxyphenyl)-4H-1-benzopyran-4-one inhibits the reaction [Resveratrol results in increased activity of NOS3 protein] (PMID 15615701)
- Fulvestrant inhibits the reaction [Resveratrol results in increased activity of NOS3 protein] (PMID 15615701)
- Resveratrol results in increased phosphorylation of and results in increased activity of NOS3 protein (PMID 20978231)
- [Resveratrol results in increased phosphorylation of and results in increased activity of NOS3 protein] which results in increased chemical synthesis of Nitric Oxide (PMID 20978231)
- Resveratrol inhibits the reaction [RAC1 protein results in increased abundance of Reactive Oxygen Species] (PMID 16150460)
- Resveratrol inhibits the reaction [Glucose results in decreased expression of SIRT1 protein] (PMID 22284404)
- Resveratrol promotes the reaction [SRC protein modified form binds to SRC protein] (PMID 18296501)
- Resveratrol inhibits the reaction [TNF protein results in increased abundance of Hydrogen Peroxide] (PMID 20978231)
- Resveratrol inhibits the reaction [TNF protein results in increased abundance of Superoxides] (PMID 20978231)
- TNF protein results in decreased susceptibility to Resveratrol (PMID 20978231)

Effects on cell and tissue processes:
- Resveratrol results in decreased ATP biosynthetic process, in Retina, Rod Cell Outer Segment (PMID 25917043)
- Resveratrol results in increased blastocyst formation, in Ovarian Follicle, Oocytes, Cells, Cultured (PMID 25866375)
- Resveratrol affects blastocyst hatching, in Embryonic Structures (PMID 24314921)
- Resveratrol inhibits the reaction [ALB protein modified form results in increased cell activation], in Monocytes, Dendritic Cells (PMID 23936610)
- Resveratrol promotes the reaction [Adenosine Diphosphate results in decreased cellular respiration], in Retina, Rod Cell Outer Segment (PMID 25917043)
- Resveratrol inhibits the reaction [POLA1 protein results in increased DNA biosynthetic process] (PMID 11316812)
- Resveratrol inhibits the reaction [POLD1 protein results in increased DNA biosynthetic process] (PMID 11316812)
- Resveratrol results in increased endothelial cell-matrix adhesion, in Pulmonary Artery, Endothelial Cells, Cells, Cultured (PMID 11178103)
- Resveratrol affects glutathione metabolic process, in Oocytes (PMID 24314921)
- Resveratrol results in increased mitochondrion morphogenesis, in Ovarian Follicle, Oocytes, Cells, Cultured (PMID 25866375)
- Resveratrol affects negative regulation of estradiol secretion, in Cumulus Cells (PMID 24314921)
- Resveratrol affects polar body extrusion after meiotic divisions, in Oocytes (PMID 24314921)
- Resveratrol results in increased positive regulation of autophagosome assembly, in Ovarian Follicle, Oocytes, Cells, Cultured (PMID 25866375)
- Resveratrol results in increased positive regulation of autophagosome assembly, in Granulosa Cells, Cells, Cultured (PMID 25866375)
- Resveratrol results in decreased positive regulation of cell population proliferation, in Pulmonary Artery, Endothelial Cells, Cells, Cultured (PMID 11178103)
- [Resveratrol results in increased secretion of Progesterone] which affects positive regulation of ERK1 and ERK2 cascade, in Oocytes (PMID 24314921)
- Resveratrol affects positive regulation of progesterone secretion, in Cumulus Cells (PMID 24314921)
- Resveratrol affects reactive oxygen species metabolic process, in Oocytes (PMID 24314921)
- Resveratrol inhibits the reaction [Glucose results in increased reactive oxygen species metabolic process], in Aorta, Endothelial Cells, Cell Line (PMID 22284404)
- Resveratrol affects regulation of ATP metabolic process, in Ovarian Follicle, Oocytes, Cells, Cultured (PMID 25866375)
- [Resveratrol affects regulation of ATP metabolic process] which results in increased abundance of Adenosine Triphosphate, in Ovarian Follicle, Oocytes, Cells, Cultured (PMID 25866375)
- Cytochalasin D inhibits the reaction [Resveratrol results in increased regulation of cell shape], in Pulmonary Artery, Endothelial Cells, Cells, Cultured (PMID 11178103)
- herbimycin inhibits the reaction [Resveratrol results in increased regulation of cell shape], in Pulmonary Artery, Endothelial Cells, Cells, Cultured (PMID 11178103)
- Nocodazole inhibits the reaction [Resveratrol results in increased regulation of cell shape], in Pulmonary Artery, Endothelial Cells, Cells, Cultured (PMID 11178103)
- Quin2-acetoxymethyl ester inhibits the reaction [Resveratrol results in increased regulation of cell shape], in Pulmonary Artery, Endothelial Cells, Cells, Cultured (PMID 11178103)
- Resveratrol results in increased regulation of cell shape, in Pulmonary Artery, Endothelial Cells, Cells, Cultured (PMID 11178103)
- Resveratrol affects regulation of embryonic development, in Embryonic Structures (PMID 24314921)
- Resveratrol affects regulation of fertilization, in Oocytes, Cells, Cultured (PMID 23712640)
- Resveratrol affects regulation of oocyte maturation, in Oocytes (PMID 24314921)
- Resveratrol affects vascular endothelial cell response to fluid shear stress, in Pulmonary Artery, Endothelial Cells, Cells, Cultured (PMID 11178103)
